Organism: Pseudomonas syringae pv. tomato str. DC3000
Source: RegPrecise 3
Regulator type: RNA regulatory element
Size: 2 genes in 1 operons
Method: comparative genomics reconstruction; positions are relative to the first gene's start codon

Regulated operons:
- thiC-PSPTO4975. Element: CGCGTTCTTGTCGGG... at -262 (score 86). Genes: thiC (PSPTO4976): Thiamin biosynthesis protein ThiC; PSPTO4975: Predicted hydroxymethylpyrimidine transporter CytX.

Regulon: TPP regulon
Biological process: Thiamine biosynthesis
Effector: Thiamine pyrophosphate
Regulator family: RF00059
Regulog: TPP - Pseudomonadaceae
